A compound

Properties:
- Formula: C12H10O3
- Exact mass: 202.0630
- Mol weight: 202.21

Reactions:
- this compound + Oxygen <=> 2-Hydroxy-6-oxo-6-(2-hydroxyphenyl)-hexa-2,4-dienoate (R05411, EC 1.13.11.-)
- Dibenzofuran + Oxygen + NADH + H+ <=> this compound + NAD+ (R05434, EC 1.14.12.-)

Pathways:
- Dioxin degradation (map00621)
- Metabolic pathways (map01100)
- Microbial metabolism in diverse environments (map01120)
- Degradation of aromatic compounds (map01220)

This compound is 2,2',3-Trihydroxybiphenyl.
KEGG compound C03569

Cross-references:
- CAS: 91368-55-7
- PubChem: 6361
- ChEBI: 28517
- PDB-CCD: WBP[PDBj]
- J-GLOBAL: J691.387C
